(Ubiquitin)n-calmodulin (cpd12295) in ModelSEED biochemistry

KEGG C03330

Formed in:
- ATP [inside] + Calmodulin [inside] + Ubiquitin [outside] <=> PPi [outside] + AMP [inside] + (Ubiquitin)n-calmodulin [inside] (rxn06880, EC 6.3.2.21)
- ATP + Calmodulin + Ubiquitin <=> PPi + AMP + (Ubiquitin)n-calmodulin (rxn15531, EC 6.3.2.21)